SynGO synapse annotation of Ppp1r9a
Organism: Rattus norvegicus
Type: Gene Ontology causal activity model
Rationale: Neurabin-I is a known actin-binding protein (see Additional literature and others). Fig.1: GFP-NrbI Is Concentrated in Dendritic Spines Fig.2: Spine Localization of GFP-NrbI Requires the Intact Actin Cytoskeleton Together this shows that in the postsynapse neurabin is localized to the actin cytoskeleton (hippocampal neurons).. Experimental description: - Rat neurons are used: "Hippocampal slices were prepared from P6 or P7 rats as described" - Species of overexpressed Neurabin 1 traced back to PMID:12052877 "...were generated by PCR with full-length rat NrbI cDNA as template "

Annotated activities:
1. activity of Ppp1r9a [confocal microscopy, over expression analysis: PMID 15473970]
   occurs in: postsynaptic actin cytoskeleton (part of glutamatergic synapse (part of hippocampal formation)) [PMID 15473970]

Gene products: Ppp1r9a